In the respiratory system, AHLs produced by Gram-negative bacteria activate TAS2Rs in airway epithelial cells, which are coupled with heterotrimeric G protein subunits
Innate immune functions of bitter taste receptors across physiological systems. Xinyao Huang, et al. J Transl Med. 2026;24(NA). PMC12983526, F2

In the respiratory system, AHLs produced by Gram-negative bacteria activate TAS2Rs in airway epithelial cells, which are coupled with heterotrimeric G protein subunits. The gustducin G protein dissociates into its α, GANT3, and βγ subunits. The βγ subunits activate PLCβ2, leading to the release of Ca²⁺, which results in an increased Ca²⁺ concentration from inositol-1,4,5-trisphosphate (IP3)-sensitive calcium stores. This activates the transient receptor potential cation channel subfamily M member 5 (TRPM5), altering the membrane potential (depolarization), and increases ciliary beat frequency (CBF) in the airway. Simultaneously, calcium signaling can further activate nitric oxide synthase (NOS), leading to the production of large amounts of NO. NO accelerates ciliary movement through the SGC and protein kinase G (PKG) pathways, enhancing the clearance of foreign particles and strengthening the physical barrier of the airways. TAS2R inhibit the production of cyclic adenosine monophosphate (cAMP) via Gα and phosphodiesterase (PDE). Notably, cAMP suppresses phagocytosis. Given that cAMP inhibits phagocytosis, when macrophages (MΦ) maintain a reduced cAMP level and are co-stimulated with agonists that elevate cAMP levels, the Gβγ subunit activates phospholipase C (PLC). This activation leads to the production of inositol trisphosphate (IP3) and calcium (Ca²⁺), which in turn triggers the generation of nitric oxide (NO). NO then activates SGC to produce cyclic guanosine monophosphate (cGMP), thereby directly enhancing phagocytosis. Moreover, NO signaling promotes the migration of MΦs toward airway epithelial cells, activating their phagocytic function to engulf pathogens. NO itself directly disrupts the cell membrane and organelles of invading pathogens, inhibiting their growth and reproduction

Text mining of the figure suggests these Homo sapiens genes: HSPG2, PLCE1, PLCZ1, PLCB1, PLCB2, PLCB3, PLCB4, PLCD1, PLCD3, PLCD4, PLCG1, PLCG2, FGFR3, ALDH7A1, PDE2A, PDE9A, PDE10A, PDE11A, PDE1A, PDE1B, PDE1C, PDE3A, PDE3B, PDE4A, PDE4B, PDE4C, PDE4D, PDE6A, PDE6B, PDE6C, PDE7A, PDE7B, PDE8A, PDE8B, SGSM3, NOS1, NOS2, NOS3, PRKG1, SGCB, GUCY1A2, GUCY1A1, GUCY1B1, GUCY1B2, SPACA9, SPG21, TRPM5, ADSL, CAMP
